Organism: Homo sapiens
Source: CollecTRI2
Regulator class: candidate transcription cofactor
Content: signed links from curated resources and from text mining of abstracts (ExTRI2); counts in brackets are statements of an increase or a decrease

Activated targets (2):
- S1PR1 (sphingosine-1-phosphate receptor 1): ExTRI2; PMID 26328764
- KDM6A (lysine demethylase 6A): ExTRI2; PMID 27339988

Repressed targets (2):
- CXCL10 (C-X-C motif chemokine ligand 10): ExTRI2 (1 up, 2 down); PMID 35504005
- CXCL9 (C-X-C motif chemokine ligand 9): ExTRI2 (0 up, 2 down); PMID 35504005

Regulator: UTY (ubiquitously transcribed tetratricopeptide repeat containing, Y-linked)
